Curated chemical-gene interactions, Comparative Toxicogenomics Database
Organism: Tegillarca granosa

The compound results in decreased expression of mRNA:
- ACHE, CHRM3, CHUK, DRD3, GABAT, GABRD, MAO, NFKB1, TAB2, TRAF6 (PMID 32806413)

Effects on cell and tissue processes:
- the compound results in decreased antimicrobial humoral response, in Plasma (PMID 35594997)
- the compound results in increased negative regulation of chemotaxis, in Hemocytes (PMID 35594997)
- the compound results in increased negative regulation of hemocyte differentiation, in Hemocytes (PMID 32806413)
- Polystyrenes promotes the reaction [the compound results in increased negative regulation of hemocyte differentiation], in Hemocytes (PMID 32806413)
- the compound results in increased negative regulation of MAPK cascade, in Hemocytes (PMID 35594997)
- the compound results in increased negative regulation of phagocytosis, in Hemocytes (PMID 32806413)
- Polystyrenes promotes the reaction [the compound results in increased negative regulation of phagocytosis], in Hemocytes (PMID 32806413)
- the compound results in increased neurotransmitter metabolic process, in Gills (PMID 32806413)
- [the compound results in increased neurotransmitter metabolic process] which results in increased abundance of Acetylcholine, in Gills (PMID 32806413)
- [the compound results in increased neurotransmitter metabolic process] which results in increased abundance of Dopamine, in Gills (PMID 32806413)
- [the compound results in increased neurotransmitter metabolic process] which results in increased abundance of gamma-Aminobutyric Acid, in Gills (PMID 32806413)
- Polystyrenes promotes the reaction [the compound results in increased neurotransmitter metabolic process], in Hemocytes (PMID 32806413)
- Polystyrenes promotes the reaction [[the compound results in increased neurotransmitter metabolic process] which results in increased abundance of Acetylcholine], in Hemocytes (PMID 32806413)
- Polystyrenes promotes the reaction [[the compound results in increased neurotransmitter metabolic process] which results in increased abundance of Dopamine], in Hemocytes (PMID 32806413)
- Polystyrenes promotes the reaction [[the compound results in increased neurotransmitter metabolic process] which results in increased abundance of gamma-Aminobutyric Acid], in Hemocytes (PMID 32806413)
- the compound results in increased positive regulation of reactive oxygen species biosynthetic process, in Hemocytes (PMID 35594997)
- the compound results in increased protein oxidation, in Hemocytes (PMID 35594997)
- the compound results in decreased regulation of actin cytoskeleton organization, in Hemocytes (PMID 35594997)

Compound: bisphenol A (MeSH C006780)
